Cortisone (cpd00566) in ModelSEED biochemistry

formula C21H28O5, charge 0, mass 360.0; SMILES C[C@]12CCC(=O)C=C1CC[C@@H]1[C@@H]2C(=O)C[C@@]2(C)[C@H]1CC[C@]2(O)C(=O)CO; InChIKey MFYSYFVPBJMHGN-ZPOLXVRWSA-N

Synonyms: 11-dehydro-17-hydroxycorticosterone; 17,21-dihydroxypregn-4-ene-3,11,20-trione; 17-hydroxy-11-dehydrocorticosterone; 17alpha,21-Dihydroxy-4-pregnene-3,11,20-trione; 17alpha,21-dihydroxy-4-pregnene-3,11,20-trione; 4-pregnene-17alpha,21-diol-3,11,20-trione; Cortison; Delta(4)-pregnene-17alpha,21-diol-3,11,20-trione

KEGG C00762; MetaCyc CORTISONE; ChEBI 16962; BiGG cortsn

Formed in:
- NAD + Cortisol <=> NADH + H+ + Cortisone (rxn02034, EC 1.1.1.-)
- NADP + Cortisol <=> NADPH + H+ + Cortisone (rxn02035, EC 1.1.1.-, 1.1.1.146)
- NADP + 4,5alpha-Dihydrocortisone <=> NADPH + H+ + Cortisone (rxn02069, EC 1.3.1.4)
- NADP + 4,5beta-Dihydrocortisone <=> NADPH + H+ + Cortisone (rxn02070, EC 1.3.1.3)
Consumed in:
- NAD + Cortisone <=> NADH + H+ + 17alpha-hydroxypregn-4-en-3,11,20-trione-21-al (rxn51475)
- O2 + Cortisone + reduced [NADPH--hemoprotein reductase] <=> H2O + H+ + 6beta-hydroxycortisone + oxidized [NADPH--hemoprotein reductase] (rxn53976)
- NADPH + H+ + Cortisone <=> NADP + 20beta-dihydrocortisone (rxn56562)